Compound: Type A glycolipid
KEGG compound C06132
Also called: GalNAc-alpha1->3(Fuc-alpha1->2)Gal-beta1->3GlcNAc-beta1->3LacCer; GalNAc-alpha1->3(Fuc-alpha1->2)Gal-beta1->3GlcNAc-beta1->3Gal-beta1->4Glc-beta1->1'Cer

Properties:
- Formula: C59H102N3O32R

Reactions:
- Ceramidepentasaccharide + GDP-L-fucose <=> Type A glycolipid + GDP (R05106)
- Fuc-alpha1->2Gal-beta1->3GlcNAc-beta1->3Gal-beta1->4Glc-beta1-1'Cer + UDP-N-acetyl-D-galactosamine <=> Type A glycolipid + UDP (R05108)

Pathways:
- Glycosphingolipid biosynthesis - lacto and neolacto series (map00601)
- Metabolic pathways (map01100)

Networks:
- Blood group carbohydrate antigen biosynthesis (nt06035)

Comment:
- Generic compound in reaction hierarchy
- Same as: G00042

Cross-references:
- PubChem: 8389
- ChEBI: 62650
